# O1a-O2a:*-C1y:R-R
KEGG reaction class RC00529 (atom-type changes at the reaction centre, the different atoms and the matched atoms)

## Substrate-product pairs
  Alcohol / alpha-L-Fucoside
  Alcohol / beta-L-Arabinoside
  Alcohol / beta-D-Glucuronoside
  Alcohol / 2-Deoxy-alpha-D-glucoside
  Alcohol / 6-Phospho-beta-D-galactoside
  Alcohol / alpha-D-Glucuronoside
  Alcohol / 6-O-(beta-D-Xylopyranosyl)-beta-D-glucopyranoside
  ROH / beta-D-Mannoside
  ROH / beta-D-Glucuronoside

## Reactions
  UDP-glucuronate + ROH <=> UDP + beta-D-Glucuronoside (R01383)
  H2O + beta-D-Glucuronoside <=> D-Glucuronate + Alcohol (R01478)
  alpha-D-Glucuronoside + H2O <=> Alcohol + D-Glucuronate (R01480)
  beta-L-Arabinoside + H2O <=> Alcohol + L-Arabinose (R01760)
  2-Deoxy-alpha-D-glucoside + H2O <=> Alcohol + 2-Deoxy-D-glucose (R02588)
  alpha-L-Fucoside + H2O <=> Alcohol + L-Fucose (R03162)
  6-Phospho-beta-D-galactoside + H2O <=> Alcohol + D-Galactose 6-phosphate (R03255)
  6-O-(beta-D-Xylopyranosyl)-beta-D-glucopyranoside + H2O <=> 6-O-(beta-D-Xylopyranosyl)-beta-D-glucopyranose + Alcohol (R05788)
  beta-D-Mannoside + H2O <=> ROH + D-Mannose (R08613)

## Orthologs
  glucuronosyltransferase [EC:2.4.1.17] (K00699)
  beta-glucuronidase [EC:3.2.1.31] (K01195)
  klotho [EC:3.2.1.31] (K14756)
